ZNF260 (zinc finger protein 260)
Homo sapiens, CollecTRI2

Regulator class: DNA-binding transcription factor
Content: signed links from curated resources and from text mining of abstracts (ExTRI2); counts in brackets are statements of an increase or a decrease

Activated targets (2):
- GATA4 (GATA binding protein 4): GEREDB; PMID 16166646
- NPPA (natriuretic peptide A): GEREDB; PMID 16166646
